EC 2.7.1.11: 6-phosphofructokinase (BRENDA) (part 9 of 15)
Reaction: ATP + D-fructose 6-phosphate = ADP + D-fructose 1,6-bisphosphate

kcat/KM:
- 0.15 mM-1 s-1 for sedoheptulose 7-phosphate (pH 7.0, 55°C); Escherichia coli [Koendjbiharie 2020]
- 115 mM-1 s-1 for D-glucose (pH 7.5, 50°C, 5 mM Mg2+); Thermococcus kodakarensis [Shakir 2020]
- 127 mM-1 s-1 for D-fructose 1,6-bisphosphate (pH 7.5, 50°C, 5 mM Mg2+); Thermococcus kodakarensis [Shakir 2020]
- 138 mM-1 s-1 for ADP (pH 7.5, 90°C, 5 mM Co2+); Thermococcus kodakarensis [Shakir 2020]
- 180 mM-1 s-1 for ATP (mutant enzyme E190Q, in the presence of Mn2+, in 0.05 M Tris-HCl, pH 8.2, temperature not specified in the publication); Escherichia coli [Rivas-Pardo 2011]
- 19 mM-1 s-1 for D-fructose 6-phosphate (pH 7.0, 55°C); Escherichia coli [Koendjbiharie 2020]
- 2 mM-1 s-1 for ATP (mutant enzyme E190Q, in the presence of Mg2+, in 0.05 M Tris-HCl, pH 8.2, temperature not specified in the publication); Escherichia coli [Rivas-Pardo 2011]
- 457 mM-1 s-1 for ADP (pH 7.5, 50°C, 5 mM Mg2+); Thermococcus kodakarensis [Shakir 2020]
- 513 mM-1 s-1 for D-fructose 6-phosphate (pH 7.5, 50°C, 5 mM Mg2+); Thermococcus kodakarensis [Shakir 2020]
- 5200 mM-1 s-1 for ATP (wild type enzyme, in the presence of Mg2+, in 0.05 M Tris-HCl, pH 8.2, temperature not specified in the publication); Escherichia coli [Rivas-Pardo 2011]
- 552 mM-1 s-1 for ADP (pH 7.5, 50°C, 5 mM Co2+); Thermococcus kodakarensis [Shakir 2020]
- 565 mM-1 s-1 for D-fructose 6-phosphate (pH 7.5, 90°C, 5 mM Co2+); Thermococcus kodakarensis [Shakir 2020]
- 59 mM-1 s-1 for D-fructose 6-phosphate (pH 7.0, 55°C); Pseudoclostridium thermosuccinogenes [Koendjbiharie 2020]
- 7000 mM-1 s-1 for ATP (wild type enzyme, in the presence of Mn2+, in 0.05 M Tris-HCl, pH 8.2, temperature not specified in the publication); Escherichia coli [Rivas-Pardo 2011]
- 713 mM-1 s-1 for AMP (pH 7.5, 50°C, 5 mM Mg2+); Thermococcus kodakarensis [Shakir 2020]
- 8 mM-1 s-1 for 2-dehydro-3-deoxy-D-gluconate (at pH 8.0 and 42°C); Haloferax volcanii [Pickl 2014]
- 851 mM-1 s-1 for D-fructose 6-phosphate (pH 7.5, 50°C, 5 mM Co2+); Thermococcus kodakarensis [Shakir 2020]

Specific activity:
- PFK activity is probably coregulated by binding of PFK to myofibrils; Oncorhynchus mykiss [Su 1995a]
- characterization of the PFKA2-deletion strain by metabolic flux analysis and transcription analysis, transcriptional changes in regulatory and membrane proteins as well as in fatty acid metabolism, carbon flux through the pentose phosphate pathway increased, PFKA2 protein involved in determining the carbon flux distribution, production of the pigmented antibiotics actinorhodin and undecylprodigiosin up to 6fold increased in the deletion strain; Streptomyces coelicolor [Borodina 2008]
- integrated analysis of gene expression data by genome-scale metabolic model simulations, deletion mutant strain produces antibiotics in quantities comparable with that of the reference strain, enzyme activities like in wild-type attributed to intact copy of pfkA2 gene; Streptomyces coelicolor [Borodina 2008]
- integrated analysis of gene expression data by genome-scale metabolic model simulations, deletion mutant strain produces antibiotics in quantities comparable with that of the reference strain, wild type-like phosphofructokinase activities measured, attributed to intact copy of pfkA2 gene; Streptomyces coelicolor [Borodina 2008]
- slight increase in rats 12 h after isoproterenol administration; Rattus norvegicus [Nicolau 2000]
- specific activity increases with increasing amounts of PFK, approx. 50% of maximal spec. activity at approx. 0.001 mg/ml, maximal activity at approx. 0.0035 mg/ml; Oncorhynchus mykiss [Su 1995b]
- 0.0056 µmol/min/mg (pH 6.0, 37°C, activity in undialyzed cell extracts); Methanococcus maripaludis [Yu 1994]
- 0.038 µmol/min/mg (PFK-1 activities of liver, pH and temperature not specified in the publication); Canis lupus familiaris [Kanai 2019b]
- 0.04 µmol/min/mg (crude extract); Sparus aurata [Mediavilla 2008]
- 0.117 µmol/min/mg (PFK-1 activities of kidney, pH and temperature not specified in the publication); Canis lupus familiaris [Kanai 2019b]
- 0.38 µmol/min/mg; Dunaliella marina [Kombrink 1982]
- 0.61 µmol/min/mg; Solanum lycopersicum [Isaac 1982]
- 0.75 µmol/min/mg; Klebsiella aerogenes [Sapico 1969]
- 100 µmol/min/mg (liver PFK); Sus scrofa [Massey 1975]
- 101 µmol/min/mg; Kluyveromyces lactis [Bar 1997]
- 106.3 µmol/min/mg (muscle PFK); Trachemys scripta [Brooks 1988]
- 114-116 µmol/min/mg; Gallus gallus, Saccharomyces cerevisiae [Bloxham 1973]
- 115 µmol/min/mg; Trachemys scripta [Brooks 1990]
- 120-160 µmol/min/mg (skeletal muscle PFK); Oryctolagus cuniculus [Bloxham 1973]
- 122-180 µmol/min/mg; Monoraphidium minutum [Botha 1990]
- 123 µmol/min/mg; Bombus atratus [Leite 1988]
- 128 µmol/min/mg (kidney PFK); Sus scrofa [Massey 1975]
- 130 µmol/min/mg; Apis mellifera [Wegener 1986]
- 134 µmol/min/mg; Streptococcus thermophilus [Simon 1981]
- 136 µmol/min/mg (PFK-1); Schizosaccharomyces pombe [Reuter 2000]
- 136 µmol/min/mg (recombinant C-type PFK); Mus musculus [Gunasekera 1999]
- 139 µmol/min/mg (erythrocyte enzyme); Oryctolagus cuniculus [Bloxham 1973]
- 140-180 µmol/min/mg; Trypanosoma brucei [Cronin 1985]
- 146.7 µmol/min/mg; Crassostrea virginica [Storey 1982]
- 148 µmol/min/mg; Saccharomyces cerevisiae [Stellwagen 1975]
- 15 µmol/min/mg (cytosolic PFK); Cucumis sativus [Cawood 1988b]
- 150 µmol/min/mg; Mus musculus [Bloxham 1973, Ui 1982]
- 150 µmol/min/mg (heart PFK); Trachemys scripta [Brooks 1988]
- 160 µmol/min/mg; Oryctolagus cuniculus, Clostridium pasteurianum, Geobacillus stearothermophilus, Amycolatopsis methanolica [Bloxham 1973, Byrnes 1994, Uyeda 1975, Alves 2001]
- 160 µmol/min/mg (heart PFK); Ovis aries [Bloxham 1973]
- 160 µmol/min/mg (muscle PFK); Oryctolagus cuniculus [Kemp 1975b]
- 161 µmol/min/mg; Lactococcus lactis [Fordyce 1982]
- 175-177 µmol/min/mg; Rattus norvegicus [Khoja 1983]
- 180 µmol/min/mg; Saccharomyces cerevisiae [Welch 1981]
- 189-215 µmol/min/mg; Escherichia coli [Bloxham 1973, Kruger 1988]
- 19.5 µmol/min/mg (substrate: ribose 5-phosphate, pH 7.5, 50°C); Thermococcus kodakarensis [Shakir 2020]
- 190 µmol/min/mg (isoenzyme PFK1); Escherichia coli [Kotlarz 1982]
- 2.5-3.1 µmol/min/mg; Oceanimonas doudoroffii [Baumann 1975]
- 20.5 µmol/min/mg (cytosolic PFK); Spinacia oleracea [Hausler 1989a]
- 200 µmol/min/mg (isoforms I-IV); Solanum tuberosum [Kruger 1988]
- 205 µmol/min/mg (isoenzyme PFK2); Escherichia coli [Kotlarz 1982]
- 206 µmol/min/mg (liver PFK); Rattus norvegicus [Kasten 1983]
- 2077 µmol/min/mg; Sparus aurata [Mediavilla 2007]
- 21 µmol/min/mg (plastid PFK); Ricinus communis [Garland 1980]
- 263 µmol/min/mg; Escherichia coli [Kemerer 1975]
- 265 µmol/min/mg (muscle PFK); Rattus norvegicus [Kasten 1983]
- 27 µmol/min/mg (plastid PFK); Cucumis sativus [Cawood 1988b]
- 299 µmol/min/mg; Clostridium pasteurianum [Gottschalk 1982]
- 3.6 µmol/min/mg (PFK III); Musa acuminata [Surendranathan 1990]
- 4.6 µmol/min/mg (25°C, pH 8.2); Canis lupus familiaris [Kanai 2019a]
- 41 µmol/min/mg (pH 8.0, 25°C); Thermus thermophilus [McGresham 2014]
- 46 µmol/min/mg (substrate: adenosine, pH 7.5, 50°C); Thermococcus kodakarensis [Shakir 2020]
- 47 µmol/min/mg (at 85°C); Desulfurococcus amylolyticus [Hansen 2000]
- 48 µmol/min/mg (leucoplast PFK); Ricinus communis [Knowles 1990]
- 49.6 µmol/min/mg; Ascaris suum [Hofer 1982]
- 5.09 µmol/min/mg (substrate: , pH 7.5, 50°C); Thermococcus kodakarensis [Shakir 2020]
- 5.5 µmol/min/mg (PFK II); Musa acuminata [Turner 2003]
- 50 µmol/min/mg (liver PFK); Oryctolagus cuniculus [Zhao 1996]
- 6 µmol/min/mg (PFK I); Musa acuminata [Turner 2003]
- 6.1 µmol/min/mg; Aspergillus niger [Habison 1983]
- 60 µmol/min/mg; Saccharomyces cerevisiae [Hofmann 1982]
- 600 µmol/min/mg; Spinacia oleracea [Winkler 2007]
- 62 µmol/min/mg (at 50°C); Thermotoga maritima [Hansen 2002]
- 627 µmol/min/mg (after 15700fold purification); Sparus aurata [Mediavilla 2008]
- 65 µmol/min/mg (euthermic animal); Jaculus orientalis [El Hachimi 1992]
- 66 µmol/min/mg (substrate: 2-deoxyadenosine, pH 7.5, 50°C); Thermococcus kodakarensis [Shakir 2020]
- 67.5 µmol/min/mg; Bos taurus [Fukushima 1992]
- 70 µmol/min/mg (pH 7.2, 22°C); Oncorhynchus mykiss [Su 1995a]
- 70 µmol/min/mg (substrate: thymidine, pH 7.5, 50°C); Thermococcus kodakarensis [Shakir 2020]
- 76 µmol/min/mg (hibernating animal); Jaculus orientalis [El Hachimi 1992]
- 76.5 µmol/min/mg; Oncorhynchus mykiss [Su 1992]
- 80 µmol/min/mg; Rana temporaria, Komagataella pastoris [Krause 1990, Kirchberger 2002]
- 85-95 µmol/min/mg; Oryctolagus cuniculus [Kemp 1975a]
- 86 µmol/min/mg (substrate: D-glucose, pH 7.5, 50°C); Thermococcus kodakarensis [Shakir 2020]
- 9.6 µmol/min/mg; Bacillus licheniformis [Marschke 1982]
- 90 µmol/min/mg; Homo sapiens [Layzer 1975]
- 93 µmol/min/mg (heart muscle PFK); Bos taurus [Bloxham 1973]
- 95 µmol/min/mg (brain PFK); Trachemys scripta [Brooks 1988]
- 96 µmol/min/mg; Lymantria dispar [Valaitis 1992]
- 99.5 µmol/min/mg (human skeletal muscle); Homo sapiens [Bloxham 1973]

Function:
- drug target (overexpression of phosphofructokinase-P by cancer cells is related to activation of survival pathways via upregulation ofMAPK and suggest PFK-P as a promising target for cancer therapy); Homo sapiens [Cardim Pires 2017]
- malfunction (a knockout of 6-phosphofructokinase I and blocking of the Entner-Doudoroff pathway efficiently increased riboflavin production in Escherichia coli); Escherichia coli [Liu 2016]
- malfunction (knockdown of phosphofructokinase-1 promotes neurogenesis by enhancing the proliferation of neural progenitors and instructing these progenitors to adopt a neuronal fate, and this effect is achieved by the upregulation of Mash 1, NeuroD, and Sox2); Mus musculus [Zhang 2016]
- malfunction (mutations in the muscle 6-phosphofructokinase gene cause Tarui disease); Homo sapiens, Oryctolagus cuniculus [Brueser 2012a]
- malfunction (phosphofructo-1-kinase deficiency leads to a severe cardiac and hematological disorder in addition to skeletal muscle glycogenosis, the lack of PFK activity blocks glycolysis and results in considerable glycogen storage and low ATP content, although erythrocytes of PFK knockout mice preserve 50% of PFK activity, they show strong reduction of 2,3-biphosphoglycerate concentrations and hemolysis, PFK knockout mice exhibit high lethality and skeletal muscle glycogenosis); Mus musculus [Garcia 2009]
- malfunction (silencing of phosphofructokinase-P does not alter HeLa cell viability or energy production, including the glycolytic rate. Silencing of PFK-P induces the downregulation of p44/42 MAPK, augmenting the sensitivity of HeLa cells to different drugs); Homo sapiens [Cardim Pires 2017]
- metabolism (in Escherichia coli, the phosphorylation of fructose-6-phosphate is catalyzed by two isozymes, 6-phosphofructokinase I (pfkA) and 6-phosphofructokinase II (pfkB). More than 90% of the phosphofructokinase activity relies on pfkA. A knockout of 6-phosphofructokinase I and blocking of the Entner-Doudoroff pathway efficiently increased riboflavin production in Escherichia coli); Escherichia coli [Liu 2016]
- metabolism (key glycolytic enzyme); Homo sapiens [Webb 2017]
- metabolism (the enzyme catalyzes a rate-limiting reaction in glycolysis. The enzyme (PFKP) promotes EGFR activation-induced nuclear translocation and activation of beta-catenin in a PFKP Y64 phosphorylation-dependent manner, thereby enhancing the expression of beta-catenin downstream genes CCND1 and MYC. Thus, PFKP Y64 phosphorylation enhances tumor cell migration, invasion, proliferation, and brain tumor growth); Homo sapiens [Lee 2020]
- metabolism (the enzyme is involved in glycolysis); Penaeus vannamei [Cota-Ruiz 2016]
- metabolism (type 2 diabetes differentially affects the substrate saturation kinetic attributes of erythrocyte phosphofructokinase); Homo sapiens [Bhise 2020]
- physiological function (Pfk activity is required for the full in vivo fitness of Salmonella enterica serovar Typhimurium with functional redundancy between genes pfkA and pfkB); Salmonella enterica subsp. enterica serovar Typhimurium [Paterson 2009]
- physiological function (isozyme PFKA is required for growth on glucose as sole carbon source. The isoform is also required for survival of hypoxic non-replicating Mycobaterium tuberculosis but is not required for virulence and survival in the mouse model of tuberculosis infection); Mycobacterium tuberculosis [Phong 2013]
- physiological function (phosphofructokinase-1 is an important regulator of neurogenesis); Mus musculus [Zhang 2016]
- physiological function (phosphofructokinase-P modulates expression of P44/42 mitogen-activated protein kinase. Overexpression of phosphofructokinase-P promotes the upregulation of p44/42 MAPK, making the cells more resistant to the drugs); Homo sapiens [Cardim Pires 2017]
- physiological function (phosphofructokinase1 (PFK1) is the major regulatory enzyme of the glycolytic pathway); Rattus norvegicus [Ismail 2017]
- physiological function (the enzyme catalyzes the first committed and rate-determining step of glycolysis and thus represents an essential metabolic control point or node for carbohydrate utilization); Oryctolagus cuniculus [Jenkins 2011]
- physiological function (the enzyme is involved in glycogen catabolism); Methanococcus maripaludis [Yu 1994]
- physiological function (the enzyme is involved in glycolysis); Homo sapiens [Bhise 2020]
- physiological function (the enzyme is involved in the ribulose monophosphate cycle); Bacillus methanolicus [Le 2017]
- physiological function (two phosphofructokinase and two diphosphate-fructose-6-phosphate-phosphotransferase transcripts accumulate during anoxic stress, whereas mRNA levels of four phosphofructokinase and three diphosphate-fructose-6-phosphate-phosphotransferase genes are decreased. The total specific activity of both phosphofructokinase and diphosphate-fructose-6-phosphate-phosphotransferase changes only slightly during a 24-h anoxia treatment. Expression of different isoforms and their catalytic properties may differ during normoxic and anoxic conditions and contribute to balanced glycolytic activity during the low-oxygen stress); Oryza sativa [Mustroph 2013]

Expression:
- up-regulated (after 48 h of the chemically induced hypoxia induction of the C6 glioma cells, the PFK1 protein depicts strong up regulation, with no appreciable change in its mRNA levels. The presence of a weak internal ribosome entry site (IRES) element in the 5'UTR of the PFK1 mRNA. The weak IRES element of the PFK1 is strongly up regulated after 48 h of the chemically induced hypoxia, indicative of a possible mechanism responsible for the induction of the PFK1 protein); Rattus norvegicus [Ismail 2017]
- up-regulated (enzyme activities are higher in the adult stage as compared to L3 larval stages); Teladorsagia circumcincta [Walker 2012]
- up-regulated (in the culture, H2 plus CO2 gas is replaced with N2 plus CO2 gas after 1.7 days in an attempt to induce glycogen mobilization. This attempt was unsuccessful, because the glycogen content is unchanged. The specific activity of 6-phosphofructokinase increases 2- to 2.5-fold. This result suggests that changes in the levels of 6-phosphofructokinase alone are insufficient to affect glycogen mobilization); Methanococcus maripaludis [Yu 1994]
- up-regulated (phosphofructokinase-P is overexpressed in diverse types of cancer including HeLa cells); Homo sapiens [Cardim Pires 2017]
- up-regulated (transcription of the plasmid-encoded gene is 10fold to 15fold upregulated in cells growing on methanol compared to mannitol, while the chromosomal gene is transcribed at similar levels under both conditions); Bacillus methanolicus [Le 2017]
- up-regulated (upregulated in hypoxia. Transcription factor HIF-1 participates in the up-regulation of PFK transcripts under short-term hypoxia); Penaeus vannamei [Cota-Ruiz 2016]

References:
[Bloxham 1973] Bloxham, D.P.; Lardy, H.A. Phosphofructokinase (1973), The Enzymes, 3rd Ed. (Boyer, P. D. , ed. ), 8, 239-278.
[Valaitis 1992] Valaitis, A.P.; Kemp, R.G. Molecular characterization of 6-phosphofructo-1-kinase purified from Lymantria dispar (1992), Insect Biochem. Mol. Biol., 22, 481-489.
[El Hachimi 1992] El Hachimi, Z.; Tihane, H.; Boissonnet, G.; Benjouad, A.; Desmadril, M.; Yon, J.M. Comparison of muscle phosphofructokinase from euthermic and hibernating Jaculus orientalis: Purification and determination of the quaternary structure (1992), Comp. Biochem. Physiol. B, 102, 507-513.
[Fukushima 1992] Fukushima, E.; Sugiya, H. Purification and characterization of phosphofructokinase in bovine parotid gland (1992), Int. J. Biochem., 24, 1307-1314.
[Isaac 1982] Isaac, J.E.; Rhodes, M.J.C. Purification and properties of phosphofructokinase from fruits of Lycopersicon esculentum (1982), Phytochemistry, 21, 1553-1556.
[Kruger 1988] Kruger, N.J.; Hammond, J.B.W.; Burrell, M.M. Molecular characterization of four forms of phosphofructokinase purified from potato tuber (1988), Arch. Biochem. Biophys., 267, 690-700.
[Knowles 1990] Knowles, V.L.; Greyson, M.F.; Dennis, D.T. Characterization of ATP-dependnet fructose 6-phosphate 1-phosphotransferase isozymes from leaf and endosperm tissues of Ricinus communis (1990), Plant Physiol., 92, 155-159.
[Surendranathan 1990] Surendranathan, K.K.; Iyer, M.G.; Nair, P.M. Characterization of a monomeric phosphofructokinase from banana-role of magnesium on its regulation (1990), Plant Sci., 72, 27-35.
[Cawood 1988b] Cawood, M.E.; Botha, F.C.; Small, J.G.C. Properties of the phosphofructokinase isoenzymes from germinating cucumber seeds (1988), J. Plant Physiol., 132, 204-209.
[Garland 1980] Garland, W.J.; Dennis, D.T. Plastid and cytosolic phosphofructokinase from the developing endosperm of Ricinus communis. I. Separation, purification, and initial characterization of the isozymes (1980), Arch. Biochem. Biophys., 204, 302-309.
[Hausler 1989a] Hausler, R.E.; Holtum, J.A.M.; Latzko, E. Cytosolic phosphofructokinase from spinach leaves: 1. Purification and regulation by magnesium and phosphate (1989), Plant Physiol., 90, 1498-1505.
[Kombrink 1982] Kombrink, E.; Wober, G. Chloroplast phosphofructokinase in the green alga, Dunaliella marina: partial purification and kinetic and regulatory properties (1982), Arch. Biochem. Biophys., 213, 602-619.
[Botha 1990] Botha, F.C.; Turpin, D.H. Molecular, kinetic, and immunological properties of the 6-phosphofructokinase from the green alga Selenastrum minutum (1990), Plant Physiol., 93, 871-879.
[Cronin 1985] Cronin, C.N.; Tipton, K.F. Purification and regulatory properties of phosphofructokinase from Trypanosoma (Trypanozoon) brucei brucei (1985), Biochem. J., 227, 113-124.
[Hofer 1982] Hofer, H.W.; Allen, B.L.; Kaeini, M.R.; Pette, D.; Harris, B.G. Phosphofructokinase from Ascaris suum. Regulatory kinetic studies and activity near physiological conditions (1982), J. Biol. Chem., 257, 3801-3806.
[Leite 1988] Leite, A.; Neto, J.A.; Leyton, J.F.; Crivellaro, O.; El-Dorry, H.A. Phosphofructokinase from bumblebee flight muscle. Molecular and catalytic properties and role of the enzyme in regulation of the fructose 6-phosphate/fructose 1,6-bisphosphate cycle (1988), J. Biol. Chem., 263, 17527-17533.
[Wegener 1986] Wegener, G.; Schmidt, H.; Leech, A.R.; Newsholme, E.A. Antagonistic effects of hexose 1,6-bisphosphates and fructose 2,6-bisphosphate on the activity of 6-phosphofructokinase purified from honey-bee flight muscle (1986), Biochem. J., 236, 925-928.
[Ui 1982] Ui, M.; Sumi, T. Phosphofructokinase from Ehrlich ascites tumor (1982), Methods Enzymol., 90, 35-38.
[Storey 1982] Storey, K.B. Phosphofructokinase from oyster adductor muscle (1982), Methods Enzymol., 90, 39-44.
[Hofmann 1982] Hofmann, E.; Kopperschläger, G. Phosphofructokinase from yeast (1982), Methods Enzymol., 90, 49-60.
[Kotlarz 1982] Kotlarz, D.; Buc, H. Phosphofructokinases from Escherichia coli (1982), Methods Enzymol., 90, 60-70.
[Marschke 1982] Marschke, C.K.; Bernlohr, R.W. Phosphofructokinase from Bacillus licheniformis (1982), Methods Enzymol., 90, 70-77.
[Fordyce 1982] Fordyce, A.M.; Moore, C.H.; Pritchard, G.G. Phosphofructokinase from Streptococcus lactis (1982), Methods Enzymol., 90, 77-82.
[Gottschalk 1982] Gottschalk, G.; von Hugo, H. Phosphofructokinase from Clostridium pasteurianum (1982), Methods Enzymol., 90, 82-87.
[Kemp 1975a] Kemp, R.G. Phosphofructokinase from rabbit liver (1975), Methods Enzymol., 42C, 67-71.
[Kemp 1975b] Kemp, R.G. Phosphofructokinase from yeast (1975), Methods Enzymol., 42C, 71-77.
[Stellwagen 1975] Stellwagen, E.; Wilgus, H. Phosphofructokinase from rabbit skeletal muscle (1975), Methods Enzymol., 42C, 78-85.
[Kasten 1983] Kasten, T.P.; Naqui, D.; Kruep, D.; Dunaway, G.A. Purification of homogeneous rat phosphofructokinase isozymes with high specific activities (1983), Biochem. Biophys. Res. Commun., 111, 462-469.
[Khoja 1983] Khoja, S.M.; Beach, N.L.; Kellett, G.L. The isolation and characterization of phosphofructokinase from the epithelial cells of rat small intestine (1983), Biochem. J., 211, 373-379.
[Su 1992] Su, Y.; Storey, K.B. Phosphofructokinase from white muscle of the rainbow trout, Oncorhynchus mykiss: purification and properties (1992), Biochim. Biophys. Acta, 1160, 301-308.
[Krause 1990] Krause, U.; Wegener, G. 6-Phosphofructokinase from frog skeletal muscle: purification and properties (1990), Biochem. Soc. Trans., 18, 592-593.
[Brooks 1990] Brooks, S.P.J.; Storey, K.B. Phosphofructokinase from a vertebrate facultative anaerobe: effects of temperature and anoxia on the kinetic parameters of the purified enzyme from turtle white muscle (1990), Biochim. Biophys. Acta, 1037, 161-164.
[Brooks 1988] Brooks, S.P.J.; Storey, K.B. Purification of phosphofructokinase using transition-state analogue affinity chromatography (1988), J. Chromatogr., 455, 291-296.
[Habison 1983] Habison, A.; Kubicek, C.P.; Röhr, M. Partial purification and regulatory properties of phosphofructokinase from Aspergillus niger (1983), Biochem. J., 209, 669-676.
[Welch 1981] Welch, P.; Scopes, R.K. Rapid purification and crystallization of yeast phosphofructokinase (1981), Anal. Biochem., 112, 154-157.
[Sapico 1969] Sapico, V.; Anderson, R.L. D-fructose 1-phosphate kinase and D-fructose 6-phosphate kinase from Aerobacter aerogenes. A comparative study of regulatory properties (1969), J. Biol. Chem., 244, 6280-6288.
[Byrnes 1994] Byrnes, M.; Zhu, X.; Younathan, E.S.; Chang, S.H. Kinetic characteristics of phosphofructokinase from Bacillus stearothermophilus: MgATP nonallosterically inhibits the enzyme (1994), Biochemistry, 33, 3424-3431.
[Uyeda 1975] Uyeda, K.; Kurooka, S. Phosphofructokinase from Clostridium pasteurianum (1975), Methods Enzymol., 42C, 86-91.
[Kemerer 1975] Kemerer, V.F.; Griffin, C.C.; Brand, L. Phosphofructokinase from Escherichia coli (1975), Methods Enzymol., 42C, 91-98.
[Massey 1975] Massey, T.; Deal, W.C. Phosphofructokinase from porcine liver and kidney and from other mammalian tissues (1975), Methods Enzymol., 42C, 99-110.
[Layzer 1975] Layzer, R.B. Phosphofructokinase from human erythrocytes (1975), Methods Enzymol., 42C, 110-115.
[Simon 1981] Simon, W.A.; Hofer, H.W. Phosphofructokinases from Lactobacteriaceae. II. Purification and properties of phosphofructokinase from Streptococcus thermophilus (1981), Biochim. Biophys. Acta, 661, 158-163.
[Baumann 1975] Baumann, L.; Baumann, P. Catabolism of D-fructose and D-ribose by Pseudomonas doudoroffii. II. Properties of 1-phosphofructokinase and 6-phosphofructokinase (1975), Arch. Microbiol., 105, 241-248.
[Su 1995a] Su, J.Y.; Storey, K.B. Phosphofructokinase binding to myofibrils in fish muscle: influences of ionic strength and metabolite levels on enzyme complex formation (1995), Biochem. Mol. Biol. Int., 35, 781-791.
[Su 1995b] Su, J.Y.; Storey, K.B. Fish muscle phosphofructokinase: influences of protein concentration on enzyme kinetic behavior (1995), Int. J. Biochem. Cell Biol., 27, 1277-1283.
[Zhao 1996] Zhao, Z.; Pascalar, R.W.; Malencik, D.A.; Anderson, S.R. Rabbit liver phosphofructokinase: rapid purification and phosphorylation site identification (1996), Biochem. Biophys. Res. Commun., 222, 410-415.
[Bar 1997] Bar, J.; Schellenberger, W.; Kopperschlager, G. Purification and characterization of phosphofructokinase from the yeast Kluyveromyces lactis (1997), Yeast, 13, 1309-1317.
[Gunasekera 1999] Gunasekera, D.; Kemp, R.G. Cloning, sequencing, expression, and purification of the C isozyme of mouse phosphofructokinase (1999), Protein Expr. Purif., 16, 448-453.
[Hansen 2000] Hansen, T.; Schonheit, P. Purification and properties of the first-identified, archaeal, ATP-dependent 6-phosphofructokinase, an extremely thermophilic non-allosteric enzyme, from the hyperthermophile Desulfurococcus amylolyticus (2000), Arch. Microbiol., 173, 103-109.
[Alves 2001] Alves, A.M.; Euverink, G.J.; Santos, H.; Dijkhuizen, L. Different physiological roles of ATP- and PP(i)-dependent phosphofructokinase isoenzymes in the methylotrophic actinomycete Amycolatopsis methanolica (2001), J. Bacteriol., 183, 7231-7240.
[Kirchberger 2002] Kirchberger, J.; Bar, J.; Schellenberger, W.; Dihazi, H.; Kopperschlager, G. 6-phosphofructokinase from Pichia pastoris: purification, kinetic and molecular characterization of the enzyme (2002), Yeast, 19, 933-947.
[Hansen 2002] Hansen, T.; Musfeldt, M.; Schonheit, P. ATP-dependent 6-phosphofructokinase from the hyperthermophilic bacterium Thermotoga maritima: characterization of an extremely thermophilic, allosterically regulated enzyme (2002), Arch. Microbiol., 177, 401-409.
[Turner 2003] Turner, W.L.; Plaxton, W.C. Purification and characterization of pyrophosphate- and ATP-dependent phosphofructokinases from banana fruit (2003), Planta, 217, 113-121.
[Reuter 2000] Reuter, R.; Naumann, M.; Bar, J.; Haferburg, D.; Kopperschlager, G. Purification, molecular and kinetic characterization of phosphofructokinase-1 from the yeast Schizosaccharomyces pombe: evidence for an unusual subunit composition (2000), Yeast, 16, 1273-1285.
[Nicolau 2000] Nicolau, J.; Souza, D.N.; Nunez-Burgos, G. Regulation of phosphofructokinase-1 on submandibular salivary glands of rats after isoproterenol administration (2000), Arch. Physiol. Biochem., 108, 437-443.
[Mediavilla 2007] Mediavilla, D.; Meton, I.; Baanante, I.V. Purification and kinetic properties of 6-phosphofructo-1-kinase from gilthead sea bream muscle (2007), Biochim. Biophys. Acta, 1770, 706-715.
[Winkler 2007] Winkler, C.; Delvos, B.; Martin, W.; Henze, K. Purification, microsequencing and cloning of spinach ATP-dependent phosphofructokinase link sequence and function for the plant enzyme (2007), FEBS J., 274, 429-438.
[Borodina 2008] Borodina, I.; Siebring, J.; Zhang, J.; Smith, C.P.; van Keulen, G.; Dijkhuizen, L.; Nielsen, J. Antibiotic overproduction in Streptomyces coelicolor A3 2 mediated by phosphofructokinase deletion (2008), J. Biol. Chem., 283, 25186-25199.
[Mediavilla 2008] Mediavilla, D.; Meton, I.; Baanante, I.V. Purification and kinetic characterization of 6-phosphofructo-1-kinase from the liver of gilthead sea bream (Sparus aurata) (2008), J. Biochem., 144, 235-244.
[Paterson 2009] Paterson, G.K.; Cone, D.B.; Peters, S.E.; Maskell, D.J. Redundancy in the requirement for the glycolytic enzymes phosphofructokinase (Pfk) 1 and 2 in the in vivo fitness of Salmonella enterica serovar Typhimurium (2009), Microb. Pathog., 46, 261-265.
[Garcia 2009] Garcia, M.; Pujol, A.; Ruzo, A.; Riu, E.; Ruberte, J.; Arbos, A.; Serafin, A.; Albella, B.; Feliu, J.E.; Bosch, F. Phosphofructo-1-kinase deficiency leads to a severe cardiac and hematological disorder in addition to skeletal muscle glycogenosis (2009), PLoS Genet., 5, e1000615.
[Rivas-Pardo 2011] Rivas-Pardo, J.; Caniuguir, A.; Wilson, C.; Babul, J.; Guixe, V. Divalent metal cation requirements of phosphofructokinase-2 from E. coli. Evidence for a high affinity binding site for Mn2+ (2011), Arch. Biochem. Biophys., 505, 60-66.
[Brueser 2012a] Brueser, A.; Kirchberger, J.; Schoeneberg, T. Altered allosteric regulation of muscle 6-phosphofructokinase causes Tarui disease (2012), Biochem. Biophys. Res. Commun., 427, 133-137.
[Walker 2012] Walker, L.R.; Simcock, D.C.; Pedley, K.C.; Simpson, H.V.; Brown, S. The kinetics and regulation of phosphofructokinase from Teladorsagia circumcincta (2012), Exp. Parasitol., 130, 348-353.
[Jenkins 2011] Jenkins, C.M.; Yang, J.; Sims, H.F.; Gross, R.W. Reversible high affinity inhibition of phosphofructokinase-1 by acyl-CoA: a mechanism integrating glycolytic flux with lipid metabolism (2011), J. Biol. Chem., 286, 11937-11950.
[Phong 2013] Phong, W.; Lin, W.; Rao, S.; Dick, T.; Alonso, S.; Pethe, K. Characterization of phosphofructokinase activity in Mycobacterium tuberculosis reveals that a functional glycolytic carbon flow is necessary to limit the accumulation of toxic metabolic intermediates under hypoxia (2013), PLoS ONE, 8, e56037.
[Yu 1994] Yu, J.P.; Ladapo, J.; Whitman, W.B. Pathway of glycogen metabolism in Methanococcus maripaludis (1994), J. Bacteriol., 176, 325-332.
[McGresham 2014] McGresham, M.S.; Lovingshimer, M.; Reinhart, G.D. Allosteric regulation in phosphofructokinase from the extreme thermophile Thermus thermophilus (2014), Biochemistry, 53, 270-278.
[Pickl 2014] Pickl, A.; Johnsen, U.; Archer, R.; Schönheit, P. Identification and characterization of 2-keto-3-deoxygluconate kinase and 2-keto-3-deoxygalactonate kinase in the haloarchaeon Haloferax volcanii (2014), FEMS Microbiol. Lett., 361, 76-83.
[Mustroph 2013] Mustroph, A.; Stock, J.; Hess, N.; Aldous, S.; Dreilich, A.; Grimm, B. Characterization of the phosphofructokinase gene family in rice and its expression under oxygen deficiency stress (2013), Front. Plant Sci., 4, 125.
[Le 2017] Le, S.B.; Heggeset, T.M.B.; Haugen, T.; Naerdal, I.; Brautaset, T. 6-Phosphofructokinase and ribulose-5-phosphate 3-epimerase in methylotrophic Bacillus methanolicus ribulose monophosphate cycle (2017), Appl. Microbiol. Biotechnol., 101, 4185-4200 .
[Ismail 2017] Ismail, R.; Ul Hussain, M. The up regulation of phosphofructokinase1 (PFK1) protein during chemically induced hypoxia is mediated by the hypoxia-responsive internal ribosome entry site (IRES) element, present in its untranslated region (2017), Biochimie, 139, 38-45 .
[Liu 2016] Liu, S.; Kang, P.; Cui, Z.; Wang, Z.; Chen, T. Increased riboflavin production by knockout of 6-phosphofructokinase I and blocking the Entner-Doudoroff pathway in Escherichia coli (2016), Biotechnol. Lett., 38, 1307-1314 .
[Cota-Ruiz 2016] Cota-Ruiz, K.; Leyva-Carrillo, L.; Peregrino-Uriarte, A.B.; Valenzuela-Soto, E.M.; Gollas-Galvan, T.; Gomez-Jimenez, S.; Hernandez, J.; Yepiz-Plascencia, G. Role of HIF-1 on phosphofructokinase and fructose 1,6-bisphosphatase expression during hypoxia in the white shrimp Litopenaeus vannamei (2016), Comp. Biochem. Physiol. A, 198, 1-7 .
[Bhise 2020] Bhise, S.; Rao, J.; Hegde, M.; Katyare, S. Type 2 diabetes differentially affects the substrate saturation kinetic attributes of erythrocyte hexokinase and phosphofructokinase (2020), FEBS Lett., 594, 240-250 .
[Lee 2020] Lee, J.; Shao, F.; Ling, J.; Lu, S.; Liu, R.; Du, L.; Chung, J.; Koh, S.; Leem, S.; Shao, J.; Xing, D.; An, Z.; Lu, Z. Phosphofructokinase 1 platelet isoform promotes beta-catenin transactivation for tumor development (2020), Front. Oncol., 10, 211 .
[Kanai 2019a] Kanai, S.; Shimada, T.; Narita, T.; Okabayashi, K. Regulation of canine skeletal muscle phosphofructokinase-1 by adenine nucleotides (2019), Int. J. Appl. Res. Vet. Med., 17, 10-16 .
[Koendjbiharie 2020] Koendjbiharie, J.G.; Hon, S.; Pabst, M.; Hooftman, R.; Stevenson, D.M.; Cui, J.; Amador-Noguez, D.; Lynd, L.R.; Olson, D.G.; van Kranenburg, R. The pentose phosphate pathway of cellulolytic clostridia relies on 6-phosphofructokinase instead of transaldolase (2020), J. Biol. Chem., 295, 1867-1878 .
[Shakir 2020] Shakir, N.; Bibi, T.; Aslam, M.; Rashid, N. Biochemical characterization of a highly active ADP-dependent phosphofructokinase from Thermococcus kodakarensis (2020), J. Biosci. Bioeng., 129, 6-15 .
[Webb 2017] Webb, B.A.; Dosey, A.M.; Wittmann, T.; Kollman, J.M.; Barber, D.L. The glycolytic enzyme phosphofructokinase-1 assembles into filaments (2017), J. Cell Biol., 216, 2305-2313 .
[Cardim Pires 2017] Cardim Pires, T.R.; Albanese, J.M.; Schwab, M.; Marette, A.; Carvalho, R.S.; Sola-Penna, M.; Zancan, P. Phosphofructokinase-P modulates P44/42 MAPK levels in HeLa Cells (2017), J. Cell. Biochem., 118, 1216-1226 .
[Kanai 2019b] Kanai, S.; Shimada, T.; Narita, T.; Okabayashi, K. Phosphofructokinase-1 and fructose bisphosphatase-1 in canine liver and kidney (2019), J. Vet. Med. Sci., 81, 1515-1521 .
[Zhang 2016] Zhang, F.; Qian, X.; Qin, C.; Lin, Y.; Wu, H.; Chang, L.; Luo, C.; Zhu, D. Phosphofructokinase-1 negatively regulates neurogenesis from neural stem cells (2016), Neurosci. Bull., 32, 205-216 .